Reaction: 1-(9Z-octadecenoyl)-2-hexadecanoyl-sn-glycero-3-phospho-(1'-sn-glycerol) = PG(18:2(9Z,12Z)/16:0)
Not balanced or not checked.
Compounds:
- 1-(9Z-octadecenoyl)-2-hexadecanoyl-sn-glycero-3-phospho-(1'-sn-glycerol) (MNXM73875; chebi:72832), C40H76O10P, charge -1, SMILES CCCCCCCC/C=C\CCCCCCCC(=O)OC[C@H](COP(=O)([O-])OC[C@@H](O)CO)OC(=O)CCCCCCCCCCCCCCC
- PG(18:2(9Z,12Z)/16:0) (MNXM7975; chebi:89351), C40H75O10P, charge 0, SMILES CCCCC/C=C\C/C=C\CCCCCCCC(=O)OC[C@H](COP(=O)(O)OC[C@@H](O)CO)OC(=O)CCCCCCCCCCCCCCC

The same reaction in each source database:
- ModelSEED: 1-18:1-2-16:0-phosphatidylglycerol = 2 H+ + 1-(9Z,12Z-octadecadienoyl)-2-hexadecanoyl-sn-glycero-3-phospho-(1'-sn-glycerol)

Names: RXN-8316.c; RXN-8316.d
EC numbers: 1.14.99.-
Source identifiers: ModelSEED rxn24801, ModelSEED rxn24802
MetaNetX MNXR177177
